GMP biosynthesis via salvage pathway in Nitrobacter hamburgensis (strain DSM 10229 / NCIMB 13809 / X14)

Class: Purine metabolism

Sub-pathway: GMP from guanine
Step 1 of 1: Xanthine-guanine phosphoribosyltransferase, gene gpt (Nham_2590), UniProt Q1QK75, EC 2.4.2.-, 2.4.2.22
  guanine + 5-phospho-alpha-D-ribose 1-diphosphate => GMP + diphosphate [RHEA:25424]
  xanthine + 5-phospho-alpha-D-ribose 1-diphosphate => XMP + diphosphate [RHEA:10800]
  hypoxanthine + 5-phospho-alpha-D-ribose 1-diphosphate => IMP + diphosphate [RHEA:17973]
  Cofactors: Mg(2+)
  Location: Cell inner membrane; Peripheral membrane protein
  Function: Purine salvage pathway enzyme that catalyzes the transfer of the ribosyl-5-phosphate group from 5-phospho-alpha-D-ribose 1-diphosphate (PRPP) to the N9 position of the 6-oxopurines guanine and xanthine to form the corresponding ribonucleotides GMP (guanosine 5'-monophosphate) and XMP (xanthosine 5'-monophosphate), with the release of PPi. To a lesser extent, also acts on hypoxanthine.
  Evidence for the pathway: by sequence model
